Pathway figure: Toll-like Receptor 3 Regulates Neural Stem Cell Proliferation by Modulating the Sonic Hedgehog Pathway
Paper: Toll-like Receptor 3 Regulates Neural Stem Cell Proliferation by Modulating the Sonic Hedgehog Pathway. Kavitha Yaddanapudi, et al. PLoS One. 2011;6(10):e26766. PMC3201973, Figure 9
Possible Homo sapiens genes, matched automatically to the figure's text: PTCH1, SMO, GLI2, TLR3, FAS, SHH

Caption: Shh binds to the cell surface receptor Ptch, relieves the inhibition of Smo and triggers Shh signaling. Activation of the Shh pathway results in increased levels of Gli1 expression and activation of the downstream Ras-MEK-ERK pathway, causing cell proliferation. In WT neurospheres cultured in the presence of EGF, PIC signals via TLR3 to inhibit Gli1 expression and interfere with MEK and ERK phosphorylation. Inhibition of MEK-ERK activation results in the decreased proliferation and induced Fas expression and apoptosis observed after PIC treatment of primary cortical neurospheres.
